Dizocilpine Maleate
Homo sapiens, Comparative Toxicogenomics Database, MeSH D016291

Dizocilpine Maleate results in increased expression of mRNA:
- COL1A1 (PMID 28987794)
- GSK3B (PMID 31563592)

Dizocilpine Maleate results in decreased expression of mRNA:
- CTNNB1 (PMID 31563592)

Dizocilpine Maleate results in decreased activity of protein:
- GRIN1 (PMID 19788891)

Interactions in context:
- Dizocilpine Maleate inhibits the reaction [Excitatory Amino Acid Agonists results in increased expression of COL1A1 mRNA] (PMID 28987794)
- Dizocilpine Maleate inhibits the reaction [Excitatory Amino Acid Agonists results in increased expression of COL3A1 mRNA] (PMID 28987794)
- Dizocilpine Maleate inhibits the reaction [Sodium Glutamate results in increased expression of CREB1 mRNA] (PMID 31981724)
- Famotidine inhibits the reaction [Dizocilpine Maleate results in decreased expression of CTNNB1 mRNA] (PMID 31563592)
- Olanzapine inhibits the reaction [Dizocilpine Maleate results in decreased expression of CTNNB1 mRNA] (PMID 31563592)
- Dizocilpine Maleate inhibits the reaction [Sodium Glutamate results in increased expression of CYP46A1 mRNA] (PMID 31981724)
- Dizocilpine Maleate inhibits the reaction [Sodium Glutamate results in increased expression of CYP46A1 protein] (PMID 31981724)
- Dizocilpine Maleate inhibits the reaction [[GRIN1 protein co-treated with GRIN2A protein] results in increased susceptibility to Excitatory Amino Acid Agonists] (PMID 19224577)
- [GRIN1 protein co-treated with GRIN2A protein] results in increased susceptibility to Dizocilpine Maleate (PMID 19224577)
- [GRIN1 protein co-treated with GRIN2B protein] results in increased susceptibility to Dizocilpine Maleate (PMID 19224577)
- 3-(3-chloro-4-hydroxyphenylamino)-4-(4-nitrophenyl)-1H-pyrrole-2,5-dione inhibits the reaction [Dizocilpine Maleate results in decreased phosphorylation of and results in increased activity of GSK3B protein] (PMID 31563592)
- Dizocilpine Maleate results in decreased phosphorylation of and results in increased activity of GSK3B protein (PMID 31563592)
- Famotidine inhibits the reaction [Dizocilpine Maleate results in decreased phosphorylation of and results in increased activity of GSK3B protein] (PMID 31563592)
- Famotidine inhibits the reaction [Dizocilpine Maleate results in increased expression of GSK3B mRNA] (PMID 31563592)
- Olanzapine inhibits the reaction [Dizocilpine Maleate results in increased expression of GSK3B mRNA] (PMID 31563592)
- Dizocilpine Maleate inhibits the reaction [Excitatory Amino Acid Agonists results in increased phosphorylation of MAPK1 protein] (PMID 28987794)
- Dizocilpine Maleate inhibits the reaction [Excitatory Amino Acid Agonists results in increased phosphorylation of MAPK3 protein] (PMID 28987794)
- Dizocilpine Maleate inhibits the reaction [Methylmercury Compounds results in increased phosphorylation of MAPT protein] (PMID 21976409)
- Dizocilpine Maleate inhibits the reaction [N-Methylaspartate results in decreased expression of and results in decreased activity of SIRT1 protein] (PMID 31945382)
- Dizocilpine Maleate inhibits the reaction [N-Methylaspartate results in decreased expression of SIRT1 mRNA] (PMID 31945382)
- Dizocilpine Maleate inhibits the reaction [N-Methylaspartate results in decreased expression of TJP1 mRNA] (PMID 35257817)
- Dizocilpine Maleate inhibits the reaction [N-Methylaspartate results in decreased expression of TJP1 protein] (PMID 35257817)

Effects on cell and tissue processes:
- Dizocilpine Maleate inhibits the reaction [pentabromodiphenyl ether results in increased activation of cysteine-type endopeptidase activity involved in apoptotic process], in Cell Line, Tumor (PMID 18453545)
- Dizocilpine Maleate affects cell death, in Neurons, Cell Line, Tumor (PMID 9751188)
- Dizocilpine Maleate inhibits the reaction [beta-N-methylamino-L-alanine results in increased cell death], in Fetus, Brain, Neurons, Cells, Cultured (PMID 22885173)
- Dizocilpine Maleate inhibits the reaction [Glutamic Acid results in increased cell death], in Fetus, Brain, Neurons, Cells, Cultured (PMID 22885173)
- Dizocilpine Maleate inhibits the reaction [Oxygen deficiency results in increased cell death], in Neurons, Cell Line, Tumor (PMID 11809906)
- Dizocilpine Maleate inhibits the reaction [Spermine results in increased cell death], in Cerebral Cortex, Neurons, Cells, Cultured (PMID 17941054)
- Dizocilpine Maleate inhibits the reaction [[Glyphosate affects cellular calcium ion homeostasis] which results in increased abundance of Calcium], in Kidney Tubules, Proximal, Cell Line (PMID 30907447)
- Dizocilpine Maleate inhibits the reaction [N-Methylaspartate affects cellular calcium ion homeostasis], in Neurons (PMID 33713149)
- Dizocilpine Maleate inhibits the reaction [Sodium Glutamate results in decreased cholesterol homeostasis], in Neural Stem Cells, Cell Line, Tumor (PMID 31981724)
- Dizocilpine Maleate inhibits the reaction [[Sodium Glutamate results in decreased cholesterol homeostasis] which results in decreased abundance of Cholesterol], in Neural Stem Cells, Cell Line, Tumor (PMID 31981724)
- Dizocilpine Maleate inhibits the reaction [[Sodium Glutamate results in decreased cholesterol homeostasis] which results in increased abundance of 24-hydroxycholesterol], in Neural Stem Cells, Cell Line, Tumor (PMID 31981724)
- Dizocilpine Maleate inhibits the reaction [Dextromethorphan affects endoplasmic reticulum organization], in CA1 Region, Hippocampal (PMID 28916251)
- Dizocilpine Maleate inhibits the reaction [Dextromethorphan affects Golgi organization], in CA1 Region, Hippocampal (PMID 28916251)
- Dizocilpine Maleate results in increased negative regulation of cytosolic calcium ion concentration, in Fetus, Lung, Fibroblasts, Cell Line (PMID 28987794)
- Dizocilpine Maleate inhibits the reaction [N-Methylaspartate results in increased negative regulation of superoxide dismutase activity], in Neurons, Cell Line, Tumor (PMID 26065936)
- Dizocilpine Maleate inhibits the reaction [Dextromethorphan affects nuclear membrane organization], in CA1 Region, Hippocampal (PMID 28916251)
- Dizocilpine Maleate inhibits the reaction [Glyphosate results in increased positive regulation of apoptotic process], in Kidney Tubules, Proximal, Cell Line (PMID 30907447)
- 3-(3-chloro-4-hydroxyphenylamino)-4-(4-nitrophenyl)-1H-pyrrole-2,5-dione inhibits the reaction [Dizocilpine Maleate results in increased positive regulation of cell death], in Neural Stem Cells, Cell Line, Tumor (PMID 31563592)
- Dizocilpine Maleate inhibits the reaction [Excitatory Amino Acid Agonists results in increased positive regulation of cell death], in HEK293 Cells (PMID 19224577)
- Dizocilpine Maleate inhibits the reaction [[GRIN1 protein co-treated with GRIN2B protein] promotes the reaction [Excitatory Amino Acid Agonists results in increased positive regulation of cell death]], in HEK293 Cells (PMID 19224577)
- Dizocilpine Maleate results in increased positive regulation of cell death, in Neural Stem Cells, Cell Line, Tumor (PMID 31563592)
- Famotidine inhibits the reaction [Dizocilpine Maleate results in increased positive regulation of cell death], in Neural Stem Cells, Cell Line, Tumor (PMID 31563592)
- Olanzapine inhibits the reaction [Dizocilpine Maleate results in increased positive regulation of cell death], in Neural Stem Cells, Cell Line, Tumor (PMID 31563592)
- Dizocilpine Maleate inhibits the reaction [Excitatory Amino Acid Agonists results in increased positive regulation of cell population proliferation], in Fetus, Lung, Fibroblasts, Cell Line (PMID 28987794)
- Dizocilpine Maleate inhibits the reaction [Excitatory Amino Acid Agonists results in increased positive regulation of collagen biosynthetic process], in Fetus, Lung, Fibroblasts, Cell Line (PMID 28987794)
- Dizocilpine Maleate inhibits the reaction [Excitatory Amino Acid Agonists results in increased positive regulation of cytosolic calcium ion concentration], in Fetus, Lung, Fibroblasts, Cell Line (PMID 28987794)
- Dizocilpine Maleate inhibits the reaction [[N-Methylaspartate results in increased positive regulation of reactive oxygen species biosynthetic process] which results in increased abundance of Reactive Oxygen Species], in Neurons, Cell Line, Tumor (PMID 26065936)
- Dizocilpine Maleate inhibits the reaction [[Glyphosate affects reactive oxygen species metabolic process] which results in increased abundance of Reactive Oxygen Species], in Kidney Tubules, Proximal, Cell Line (PMID 30907447)
- Dizocilpine Maleate inhibits the reaction [N-Methylaspartate results in decreased tight junction organization], in Cerebrum, Microvessels, Endothelial Cells, Cell Line, Transformed (PMID 35257817)
